Caption: Overview of the pathogenesis of neutrophils in IBD. (A) IECs are activated by pathogenic bacteria to release various signaling molecules, including chemokines, cytokines, lipid mediators, and MMPs, which serve to recruit neutrophils to the site of inflammation. This recruitment leads to mucosal damage, apoptosis of IECs, and dysfunction of the intestinal barrier, as neutrophils secrete NE and MMPs that penetrate the intestinal epithelium86,87 (B) The delayed apoptosis of neutrophils may be influenced by several factors, including cytokines, inflammatory mediators, CSF, hypoxic conditions, extracellular acidosis, and LPS, LP, PG, and LTA produced by pathogens.88,89 Additionally, the ChemR2390 and PD-L1-PI3K-AKT91 signaling pathways in neutrophils have been associated with delayed regression. (C) The accumulation of neutrophils at the lesion site is a consequence of abnormal aggregation and delayed apoptosis, which ultimately resulting in the formation of a neutrophilic crypt abscess. (D and E). Neutrophils exhibit dual functionality; they release ROS and NETs that effectively eliminate pathogenic microorganisms. However, excessive inflammation can also result in tissue damage due to the overactivity of these immune responses
Paper: Neutrophils: From Inflammatory Bowel Disease to Colitis-Associated Colorectal Cancer. Tianyi Chen, et al. J Inflamm Res. 2025;18(NA). PMC11770381, F4
Pathway figure: Pathogenesis of neutrophils in IBD
